Relations of Homo sapiens octanoyl-CoA(4-) in Recon X, through Pathway Commons
The pairs below are inferred automatically from reactions and complexes. Any citations are for those, not for the pair itself.

octanoyl-CoA(4-) is produced from (6Z,9Z,12Z,15Z)-octadecatetraenoyl-CoA; (E)-hexadec-2-enoyl-CoA(4-); 3-oxodecanoyl-CoA [PMID 1121274, 1679347, 3194209, 6378901, 8241273]; FAD [PMID 20195903, 20490924]; O-octanoyl-L-carnitine [PMID 1735445, 1988962, 2355017, 6361812, 7892212, 20413428 and 1 more]; acetyl-CoA(4-) [PMID 2669958, 11756679, 15507492]; alpha-linolenoyl-CoA; coenzyme A(4-) [PMID 1121274, 1679347, 1735445, 1988962, 2355017, 3194209 and 10 more]; decanoyl-CoA(4-) [PMID 11411544, 20195903, 20490924]; gamma-linolenoyl-CoA(4-); malonyl-CoA(5-) [PMID 2669958, 11756679, 15507492]; octanoate; palmitoyl-CoA(4-); trans-2-octadecenoyl-CoA; trans-dec-2-enoyl-CoA [PMID 20558530]; trans-dec-2-enoyl-CoA(4-) [PMID 20195903, 20490924]; trans-oct-2-enoyl-CoA [PMID 12654921].
octanoyl-CoA(4-) is used to produce 3-oxodecanoyl-CoA [PMID 1121274, 1679347, 3194209, 6378901, 8241273]; O-octanoyl-L-carnitine [PMID 1735445, 1988962, 2355017, 6361812, 7892212, 20413428 and 1 more]; acetyl-CoA(4-) [PMID 2565344, 3035565, 11411544, 20195903, 20490924]; coenzyme A(4-) [PMID 1121274, 1679347, 1735445, 1988962, 2355017, 2669958 and 9 more]; decanoyl-CoA(4-) [PMID 2669958, 11756679, 15507492]; hydrogen peroxide [PMID 11411544]; trans-oct-2-enoyl-CoA [PMID 1774065, 3597357, 6240978, 7876265, 12654921, 17603022]; ubiquinol-10 [PMID 1774065, 3597357, 6240978, 7876265, 17603022].
octanoyl-CoA(4-) reacts with (R)-carnitine [PMID 1735445, 1988962, 2355017, 6361812, 7892212, 20413428 and 1 more]; FAD [PMID 2565344, 3035565, 20195903, 20490924]; acetyl-CoA(4-) [PMID 1121274, 1679347, 3194209, 6378901, 8241273]; coenzyme A(4-) [PMID 2565344, 3035565, 11411544, 20195903, 20490924]; coenzyme Q10 [PMID 1774065, 3597357, 6240978, 7876265, 17603022]; malonyl-CoA(5-) [PMID 2669958, 11756679, 15507492].